4alpha-formyl,4beta,14alpha-dimethyl-9beta,19-cyclo-5alpha-cholest-24-en-3beta-ol (cpd23639) in ModelSEED biochemistry

formula C30H48O2, charge 0, mass 440.0; SMILES CC(C)=CCC[C@@H](C)[C@H]1CC[C@@]2(C)[C@@H]3CC[C@@H]4C5(CC[C@H](O)[C@@]4(C)C=O)CC35CC[C@]12C; InChIKey HPCOTHKWIJPKNI-XWLPYIGKSA-N

Synonyms: (3beta,4alpha)-3-hydroxy-9,19-cyclolanost-24-en-28-al; 9,19-cyclolanost-24-en-28-al, 3-hydroxy-, (3beta,4alpha)-

MetaCyc CPD-12918

Formed in:
- NADH + O2 + H+ + 30-hydroxycycloartenol + FERRICYTOCHROME-B5 <=> 2 H2O + NAD + 4alpha-formyl,4beta,14alpha-dimethyl-9beta,19-cyclo-5alpha-cholest-24-en-3beta-ol + FERROCYTOCHROME-B5 (rxn22257, EC 1.14.13.-)
- O2 + 2 H+ + 30-hydroxycycloartenol + 2 FERROCYTOCHROME-B5 <=> 2 H2O + 4alpha-formyl,4beta,14alpha-dimethyl-9beta,19-cyclo-5alpha-cholest-24-en-3beta-ol + 2 FERRICYTOCHROME-B5 (rxn48242)
Consumed in:
- NADH + O2 + 4alpha-formyl,4beta,14alpha-dimethyl-9beta,19-cyclo-5alpha-cholest-24-en-3beta-ol + FERRICYTOCHROME-B5 <=> H2O + NAD + 4alpha-carboxy,4beta,14alpha-dimethyl-9beta,19-cyclo-5alpha-cholest-24-en-3beta-ol + FERROCYTOCHROME-B5 (rxn22258, EC 1.14.13.-)
- O2 + H+ + 4alpha-formyl,4beta,14alpha-dimethyl-9beta,19-cyclo-5alpha-cholest-24-en-3beta-ol + 2 FERROCYTOCHROME-B5 <=> H2O + 4alpha-carboxy,4beta,14alpha-dimethyl-9beta,19-cyclo-5alpha-cholest-24-en-3beta-ol + 2 FERRICYTOCHROME-B5 (rxn42911)